RHEA:33023: phosphogluconate dehydrogenase (NAD(+)-dependent, decarboxylating)

Enzyme classification: EC 1.1.1.343, phosphogluconate dehydrogenase (NAD(+)-dependent, decarboxylating); EC 1.1.1.351, phosphogluconate dehydrogenase [NAD(P)(+)-dependent, decarboxylating]
Equation: 6-phospho-D-gluconate + NAD(+) = D-ribulose 5-phosphate + CO2 + NADH
Left side:
- 6-phospho-D-gluconate [6-phosphonatooxy-D-gluconate]: CHEBI:58759; formula C6H10O10P, charge -3; SMILES O=C([O-])[C@H](O)[C@@H](O)[C@H](O)[C@H](O)COP(=O)([O-])[O-]
- NAD(+) [NAD(1−)]: CHEBI:57540; formula C21H26N7O14P2, charge -1; SMILES NC(=O)c1ccc[n+]([C@@H]2O[C@H](COP(=O)([O-])OP(=O)([O-])OC[C@H]3O[C@@H](n4cnc5c(N)ncnc54)[C@H](O)[C@@H]3O)[C@@H](O)[C@H]2O)c1
Right side:
- D-ribulose 5-phosphate [D-ribulose 5-phosphate(2−)]: CHEBI:58121; formula C5H9O8P, charge -2; SMILES O=C(CO)[C@H](O)[C@H](O)COP(=O)([O-])[O-]
- CO2 [carbon dioxide]: CHEBI:16526; formula CO2, charge 0; SMILES O=C=O
- NADH [NADH(2−)]: CHEBI:57945; formula C21H27N7O14P2, charge -2; SMILES NC(=O)C1=CN([C@@H]2O[C@H](COP(=O)([O-])OP(=O)([O-])OC[C@H]3O[C@@H](n4cnc5c(N)ncnc54)[C@H](O)[C@@H]3O)[C@@H](O)[C@H]2O)C=CC1
Reaction SMILES (left to right): O=C([O-])[C@H](O)[C@@H](O)[C@H](O)[C@H](O)COP(=O)([O-])[O-].NC(=O)C1=CC=C[N+]([C@@H]2O[C@H](COP(=O)([O-])OP(=O)([O-])OC[C@H]3O[C@@H](N4C=NC5=C4N=CN=C5N)[C@H](O)[C@@H]3O)[C@@H](O)[C@H]2O)=C1>>O=C(CO)[C@H](O)[C@H](O)COP(=O)([O-])[O-].O=C=O.NC(=O)C1=CN([C@@H]2O[C@H](COP(=O)([O-])OP(=O)([O-])OC[C@H]3O[C@@H](N4C=NC5=C4N=CN=C5N)[C@H](O)[C@@H]3O)[C@@H](O)[C@H]2O)C=CC1
Status: approved, chemically balanced.
Cross-references: MetaCyc 6PGLUCONDEHYDROG-RXN; MetaCyc RXN-3341; KEGG R10221
Comment: Published in: "Properties of glucose 6-phosphate and 6-phosphogluconate dehydrogenases of the obligate methylotroph Methylobacillus flagellatum KT." Kiriuchin, M. Y., Kletsova, L. V., Chistoserdov, A. Y. and Tsygankov, Y. D. FEMS Microbiol. Lett. 52,199-204 (1988).

Enzymes curated in Swiss-Prot (3 proteins, 3 organisms):
- Bacillus subtilis (strain 168): gntZ, 6-phosphogluconate dehydrogenase, NAD(+)-dependent, decarboxylating (P12013; experimental; PMID:15231785)
- Gluconobacter oxydans (strain 621H) (Gluconobacter suboxydans): GOX1705, 6-phosphogluconate dehydrogenase, NAD(+)-dependent, decarboxylating (G5EBD7; experimental; PMID:20676631)
- Haloferax volcanii (strain ATCC 29605 / DSM 3757 / JCM 8879 / NBRC 14742 / NCIMB 2012 / VKM B-1768 / DS2) (Halobacterium volcanii): gndA, 6-phosphogluconate dehydrogenase, NAD(+)-dependent, decarboxylating (D4GST8; experimental; PMID:25836736)

Literature: PMID:10658669, PMID:15231785, PMID:7350909, PMID:16233677, PMID:6402366, PMID:8579362
